Sulfamethazine (cpd20785) in ModelSEED biochemistry

formula C12H14N4O2S, charge 0, mass 277.0; SMILES Cc1cc(C)nc(NS(=O)(=O)c2ccc(N)cc2)n1; InChIKey ASWVTGNCAZCNNR-UHFFFAOYSA-N

KEGG C19530; MetaCyc CPD-21030

Formed in:
- Sulfamethazine [inside] <=> Sulfamethazine [outside] (rxn39110)